Text mining of the figure suggests these Homo sapiens genes: AKAP12, SPN, EXOSC7, EMP1, HELLS, JUP, DAG1, PPARD, CASP7, FER, LMNA, NEXN, RCC2, NKTR, FOS, ADAP1

Caption: Functional relations of differentially expressed genes with each other and with members of important pathways, as displayed by FunCoup online resource []. a Genes differentially expressed under confrontation with tumor cells and pathway members. Nodes: Yellow, genes of the proinflammatory signature [], and/or YAP/TAZ cascade [], and/or Hippo pathway []. Red, confrontation-specific DEGs. Orange: genes that belong to both “yellow” and “red” categories Line color denotes origin of FunCoup evidence for the network edges (see also “Global interaction network” in Methods): Red, protein-protein interactions. Blue: co-expression of mRNA. Deep green: links in a KEGG pathway. Multiple lines between the same two nodes indicate that multiple lines of evidence and were treated as single edges in NEA. Lines with FunCoup confidence <0.1 for the individual component are not shown. b Genes differently expressed between 4 most and 4 least inhibitory fibroblast cultures before confrontation and pathway members. Yellow: the RhoA signaling pathway by PID database [] and pathway for RhoD regulation of cytosceletal dynamics via WHAMM []. Red, DEGs between inhibitory and non-inhibitory fibroblast samples. The the line color, see the legend in A
Paper: Confrontation of fibroblasts with cancer cells in vitro: gene network analysis of transcriptome changes and differential capacity to inhibit tumor growth. Andrey Alexeyenko, et al. J Exp Clin Cancer Res. 2015;34(1):62. PMC4472614, F4
Pathway figure: Functional relations of differentially expressed genes with each other and with members of important pathways, as displayed by FunCoup online resource []
